Complex: HDAC2-HDAC10v1 complex
Species: Homo sapiens
Database: CORUM
Description: The histone deacetylase HDAC10 was classified as a class II subfamily member with two sequence variants, HDAC10v1 and HDAC10v2. HDAC10v1 has an N-terminal catalytic domain, two putative C-terminal retinoblastoma protein binding domains, and a nuclear hormone receptor binding motif. Co-immunoprecipitation experiments showed that HDAC10v1 associated with HDAC2 and SMRT (silencing mediator for retinoid and thyroid hormone receptors) (PMID: 11739383). HDAC10v1 = splice variant 1/isoform of HDAC10 = canonical sequence
Functions: histone deacetylase complex; histone deacetylase activity; histone deacetylase binding
Drugs: HDAC10v1 is catalytically active and inhibited by TSA (trichostatin A) (PMID: 11739383).
Cell line: different human cancer cell lines, HEK293 cells
Purification: coimmunoprecipitation; far western blotting; confocal microscopy
Reference: PMID 11739383

Subunits (2):
- HDAC10 (histone deacetylase 10): Polyamine deacetylase HDAC10
- HDAC2 (histone deacetylase 2): Histone deacetylase 2
